# Histone N(omega)-methyl-L-arginine
KEGG compound C05320
Also called: Histone-N(omega)-methylarginine

## Properties
  Formula: C8H15N5O2R2

## Reactions
  S-Adenosyl-L-methionine + Histone L-arginine <=> S-Adenosyl-L-homocysteine + Histone N(omega)-methyl-L-arginine (R04718)

## Comment
  Generic compound in reaction hierarchy

## Cross-references
  PubChem: 7702
  ChEBI: 5736
